Gut microbiota, pathogenic proteins and neurodegenerative diseases
Gut microbiota, pathogenic proteins and neurodegenerative diseases. Wei Wei, et al. Front Microbiol. 2022;13:959856. PMC9715766, F2

Pathogenic proteins activate signal transduction pathways in microglia leading to NDs. In AD, Aβ can bind to TLR4/6 on microglia and induce the release of inflammatory factors (IL-1β, TNF-α, and IL-6) through the downstream MyD88/NLRP3 and NF-κB signaling pathways. It also activates TREM2 on microglia, causing DAP12 to enhance Syk and induce a cascade of protein tyrosine phosphorylation, which leads to apoptosis and myelin damage through immune pathways. For Tau protein, it can activate microglia through PQBP1/CGAS/STING pathway, and 40% NF-κB can amplify inflammatory response in this process, leading to a series of nerve damage. The rest is supplemented by TREM2/ERK/PIK3. In PD, α-syn can stimulate microglia to secrete proinflammatory cytokines, such as ROS, TNF-α, IL-1β, COX2, and iNOS through TLR/MyD88/NLRP3 pathway. It also binds to TLR2 to induce nuclear translocation of NF-κB, which triggers the production of NLRP3, pro-IL-1β and pro-IL-18, and ultimately IL-1β secretion. TLR, toll-like receptors; MyD88, myeloid differentiation factor 88; NLRP3, NOD-like receptor thermal protein domain associated protein 3; NF-κB, nuclear factor kappa-B; TREM2, triggering receptor expressed on myeloid cells 2; DAP12, TYRO protein tyrosine kinase binding protein; PQBP1, polyglutamine binding protein-1; CGAS, cyclic GMP-AMP synthase; STING, interferon gene stimulation protein; ERK, extracellular regulated protein kinases; PIK3, phosphatidylinositide 3-kinases; ROS, reactive oxygen species; COX2, cyclooxygenase 2; iNOS, inducible nitric oxide synthase.

Automatic matches of the figure's words to Homo sapiens gene names (unchecked): TLR4, TLR6, NLRP3, TREM2, MYD88, CGAS, AN
